EC 2.4.99.21: dolichyl-phosphooligosaccharide-protein glycotransferase (BRENDA)
Reaction: an archaeal dolichyl phosphooligosaccharide + [protein]-L-asparagine = an archaeal dolichyl phosphate + a glycoprotein with the oligosaccharide chain attached by N-beta-D-glycosyl linkage to a protein L-asparagine
Class: Transferases > Glycosyltransferases > Transferring other glycosyl groups
Synonyms: AF_0380, AglB, AglB-L, AlgB, archaeal oligosaccharyl transferase, dolichyl-monophosphooligosaccharide-protein glycotransferase, Mv1749, MVO1749
MetaCyc pathways: protein N-glycosylation (Haloferax volcanii); protein N-glycosylation (Methanococcus voltae)

Protein:
- Haloarcula marismortui, Haloferax mediterranei, Archaeoglobus fulgidus, Pyrococcus furiosus, Methanococcus maripaludis, Methanothermococcus thermolithotrophicus, Methanothermococcus thermolithotrophicus DSM2095 [Cohen-Rosenzweig 2014, Taguchi 2016, Kohda 2018, Ding 2016]
- aglB (D4GYH4); Haloferax volcanii, Haloferax volcanii DSM 3757 [Abu-Qarn 2007, Esquivel 2016]
- aglB (Q2EMT4); Methanococcus voltae [Chaban 2006, Larkin 2013, Ding 2016]
- aglB1 (O74088); Pyrococcus horikoshii, Pyrococcus horikoshii ATCC 700860 [Mohanty 2020a]
- aglB3 (O29867); Archaeoglobus fulgidus, Archaeoglobus fulgidus ATCC 49558 [Fujinami 2015, Matsumoto 2013, Matsumoto 2017, Mohanty 2020b]
- B0R4T2; Halobacterium salinarum, Halobacterium salinarum DSM 671 [Cohen-Rosenzweig 2014]
- Saci_1274 (Q4J9B4); Sulfolobus acidocaldarius, Sulfolobus acidocaldarius DSM 639 [Meyer 2014]
- tot (Q9HQP2); Halobacterium salinarum, Halobacterium salinarum ATCC 700922 [Zaretsky 2019]

Natural substrates and products:
- an archaeal dolichyl phosphooligosaccharide + [protein]-L-asparagine -> an archaeal dolichyl phosphate + a glycoprotein with the oligosaccharide chain attached by N-beta-D-glycosyl linkage to a protein L-asparagine; Haloferax volcanii [Esquivel 2016]
- dolichyl phosphooligosaccharide + [flagellum protein FlaB2]-L-asparagine101 -> dolichol + flagellum protein FlaB2 with the oligosaccharide chain attached by N-beta-D-glycosyl linkage to a protein L-asparagine (the enzyme participates in the N-linked glycosylation in Methanococcus voltae. It catalyzes transfer of oligosaccharides from the dolichyl phosphate donor to asparagine in the acceptor proteins. The activity is dependent on the canonical AsnXaaSer/Thr sequon. Although the full length N-glycan generated by Methanococcus voltae (L-threonyl 2-(acetylamino)-2-deoxy-beta-D-mannuronamido-(1->4)-2,3-bis(acetylamino)-2,3-bis(acetylamino)-2,3-dideoxy-beta-D-glucuronosyl-(1->3)-2-(acetylamino)-2-deoxy-beta-D-glucosyl-[protein]-L-asparagine) is a trisaccharide, the disaccharide-linked substrate is sufficient for oligosaccharyl transferase activity); Methanococcus voltae [Larkin 2013]
- dolichyl phosphosulfoheptasaccharide + [protein]-L-asparagine -> dolichyl phosphate + a glycoprotein with the sulfoheptasaccharide chain attached by N-beta-D-glycosyl linkage to a protein L-asparagine; Archaeoglobus fulgidus [Taguchi 2016]

Substrates and products:
- tethering an N-glycosylation sequon-containing peptide creates a catalytically competent oligosaccharyltransferase complex. The tethered peptide serves as an efficient substrate that receives the oligosaccharide chain from the lipid-linked oligosaccharide. The oligosaccharyl transfer is a single-turnover reaction, because it proceeds within the covalently cross-linked complex; Archaeoglobus fulgidus, Archaeoglobus fulgidus ATCC 49558 [Matsumoto 2017]
- the enzyme (AglB) has the ability to attach incomplete glycans as seen by the disaccharides present on flagellins and S-layer proteins in Methanococcus voltae aglA mutant cells. AglA is the glycosyl transferase involved in the attachment of the terminal sugar to the glycan; Methanococcus voltae [Chaban 2006]
- an archaeal dolichyl phosphooligosaccharide + [protein]-L-asparagine -> an archaeal dolichyl phosphate + a glycoprotein with the oligosaccharide chain attached by N-beta-D-glycosyl linkage to a protein L-asparagine (product: the oligosaccharide chain that Archaeoglobus fulgidus AglB-L transfers to the Asn residues in proteins has the structure alpha-D-Glcp-(1-6)-alpha-[(1-3)-alpha-D-GlcP]-D-Manp-(1-3)-alpha-D-Galp-(1-2)-alpha-D-Manp-(1-3)-[(1-4)-beta-D-Glcp]-beta-D-Galp-(1-4)-beta-D-Glcp-Asn. The monosaccharide residue that is directly linked to the Asn residue is hexose); Archaeoglobus fulgidus [Fujinami 2015]
- an archaeal dolichyl phosphooligosaccharide + [protein]-L-asparagine -> an archaeal dolichyl phosphate + a glycoprotein with the oligosaccharide chain attached by N-beta-D-glycosyl linkage to a protein L-asparagine (the Pyrococcus furiosus and Archaeoglobus fulgidus AglBs preferentially glycosylate sequons with Val and Glu at the X position, respectively); Pyrococcus furiosus, Archaeoglobus fulgidus [Kohda 2018]
- dolichyl 3-O-(2,3-diacetamido-2,3-dideoxy-beta-D-glucuronosyl)-N-acetyl-alpha-D-glucosaminyl phosphate + [flagellum protein FlaB2]-L-asparagine -> dolichol + 3-O-(2,3-diacetamido-2,3-dideoxy-beta-D-glucuronosyl)-N-acetyl-alpha-D-glucosaminyl-[flagellum protein FlaB2]-L-asparagine (the enzyme is incubated with the acceptor peptide Ac-YKYQESSYK-(4-nitro)F-NH2, which is based the natively glycosylated flagellum protein FlaB2 sequence. The activity is dependent on the canonical AsnXaaSer/Thr sequon. Although the full length N-glycan generated by Methanococcus voltae (L-threonyl 2-(acetylamino)-2-deoxy-beta-D-mannuronamido-(1->4)-2,3-bis(acetylamino)-2,3-bis(acetylamino)-2,3-dideoxy-beta-D-glucuronosyl-(1->3)-2-(acetylamino)-2-deoxy-beta-D-glucosyl-[protein]-L-asparagine) is a trisaccharide the disaccharide-linked substrate is sufficient for oligosaccharyl transferase activity); Methanococcus voltae [Larkin 2013]
- dolichyl 3-O-(2,3-diacetamido-2,3-dideoxy-beta-D-glucuronosyl)-N-acetyl-alpha-D-glucosaminyl phosphate + Ac-YKYQESSYK-(4-nitro)F-NH2 -> dolichol + ? (the peptide is based on the sequence of the natively glycosylated flagellum protein FlaB2. The enzyme shows no activity with the peptide Ac-YKYQESSYK-(4-nitro)F-NH2, lacking the key asparagine residue. Although the full length N-glycan generated by Methanococcus voltae (L-threonyl 2-(acetylamino)-2-deoxy-beta-D-mannuronamido-(1->4)-2,3-bis(acetylamino)-2,3-bis(acetylamino)-2,3-dideoxy-beta-D-glucuronosyl-(1->3)-2-(acetylamino)-2-deoxy-beta-D-glucosyl-[protein]-L-asparagine) is a trisaccharide the disaccharide-linked substrate is sufficient for oligosaccharyl transferase activity); Methanococcus voltae [Larkin 2013]
- lipid-linked oligosaccharide + [peptide]-L-asparagine -> lipid + a glycopeptide with the oligosaccharide chain attached by N-beta-D-glycosyl linkage to a protein L-asparagine (product: the glycan structure is estimated to be a branched heptasaccharide); Archaeoglobus fulgidus [Matsumoto 2013]

Function:
- malfunction (AglBs from Methanococcus voltae and Methanothermococcus thermolithotrophicus functionally replace the oligosaccharyltransferase activity missing in the Methanococcus maripaludis DELTAaglB strain, both returning the apparent molecular weight of archaellin FlaB2 to wild type size and restoring archaellation. Attempts to use AglB from Methanocaldococcus jannaschii, Haloferax volcanii or Sulfolobus acidocaldarius to functionally replace the oligosaccharyltransferase activity missing in the Methanococcus maripaludis DELTAaglB strain are unsuccessful); Methanothermococcus thermolithotrophicus, Methanococcus maripaludis, Methanococcus voltae [Ding 2016]
- malfunction (a strain deleted of aglB, encoding the archaeal oligosaccharyltransferase, is generated. In this DELTAaglB strain, archaella are not detected and only low levels of archaellins are released into the medium, in contrast to the parent strain. Mass spectrometry analysis of the archaellins in DELTAaglB cultures did not detect N-glycosylation. DELTAaglB cells showed a slight growth defect and are impaired for motility. N-glycosylation is important for archaellum assembly and cell motility in Halobacterium salinarum, as well as for archaellin gene transcription and translation); Halobacterium salinarum [Zaretsky 2019]
- malfunction (an aglB deletion mutant is not flagellated. The pili of the DELTAaglB strain form thick bundles containing multiple filaments, and the lack of AglB-dependent glycosylation in this strain promotes microcolony formation); Haloferax volcanii [Esquivel 2016]
- malfunction (wild-type cells are motile, mutant cells (with an insertional inactivation of the aglB gene) are non-motile. The mutant cells have detectable shifts in flagellin molecular weight. Thea are non-flaggelated, since only N-terminally processed flagellins can be assembled into flagella filaments); Methanococcus voltae [Chaban 2006]
- metabolism (the enzyme is involved in the transfer of the complete glycan to the flagellin and S-layer proteins); Methanococcus voltae [Chaban 2006]
- metabolism (the enzyme participates in the N-linked glycosylation in Methanococcus voltae. It catalyzes transfer of oligosaccharides from the dolichyl phosphate donor to asparagine in the acceptor proteins. Methanococcus voltae generates N-linked glycoproteins with a unique trisaccharide (L-threonyl 2-(acetylamino)-2-deoxy-beta-D-mannuronamido-(1->4)-2,3-bis(acetylamino)-2,3-bis(acetylamino)-2,3-dideoxy-beta-D-glucuronosyl-(1->3)-2-(acetylamino)-2-deoxy-beta-D-glucosyl-[protein]-L-asparagine)); Methanococcus voltae [Larkin 2013]
- physiological function (asparagine-linked glycosylation (N-linked glycosylation) is an essential and highly conserved post-translational protein modification. This modification is essential for specific molecular recognition, protein folding, sorting in the endoplasmic reticulum, cell-cell communication, and stability); Pyrococcus horikoshii, Archaeoglobus fulgidus [Mohanty 2020a, Mohanty 2020b]
- physiological function (cells lacking glycotransferase AglB are unable to N-glycosylate the S-layer glycoprotein. The absence of AglB results in enhanced release of the S-layer glycoprotein. Haloferax volcanii AglB mutant cells grow significantly less well at elevated salt levels than do cells of the background strain); Haloferax volcanii [Abu-Qarn 2007]
- physiological function (enzyme can readily replace its counterpart from Haloferax volcanii when introduced into Haloferax volcanii cells deleted of glycotransferase aglB); Haloarcula marismortui, Haloferax mediterranei, Halobacterium salinarum [Cohen-Rosenzweig 2014]
- physiological function (isoform AglB is essential for the viability of Sulfolobus acidocaldarius); Sulfolobus acidocaldarius [Meyer 2014]

Localisation:
- membrane; Archaeoglobus fulgidus [Fujinami 2015]
- membrane (the recombinant enzyme is purified from membrane fraction from Escherichia coli); Methanococcus voltae [Larkin 2013]

Post-translational modification:
- glycoprotein; Haloferax volcanii [Esquivel 2016]

Subunits:
- the prokaryotic oligosaccharyltransferase enzyme consists of a single polypeptide chain; Pyrococcus horikoshii, Archaeoglobus fulgidus [Mohanty 2020a, Mohanty 2020b]

pH optimum:
- 7.5 (assay at); Methanococcus voltae [Larkin 2013]

Crystal structure:
- protein consists of the transmembrane domain, about 400-500 residues, 13 transmembrane helices and long external loops EL1 and EL5 and the CC structural unit in the C-terminal globular domain. The key amino acid residue is the conserved Glu residue in the TIXE/SVXE motif in the EL5 loop; Archaeoglobus fulgidus [Matsumoto 2013]
- sitting drop vapor diffusion method of G617C mutant protein, the crystal structure of the cross-linked AfAglB-peptide complex is determined to 3.5 A resolution; Archaeoglobus fulgidus [Matsumoto 2017]

Cloning:
- expressed in Escherichia coli BL21(DE3) cells; Archaeoglobus fulgidus [Taguchi 2016]
- overexpression in Escherichia coli with N-terminal T7 and C-terminal His6 tags; Methanococcus voltae [Larkin 2013]

Purification:
- ammonium sulfate precipitation, column chromatography, and gel filtration; Archaeoglobus fulgidus [Taguchi 2016]

Names used:
- AF_0380; Archaeoglobus fulgidus [Fujinami 2015]
- AglB; Haloarcula marismortui, Haloferax mediterranei, Halobacterium salinarum, Methanococcus voltae, Sulfolobus acidocaldarius, Haloferax volcanii, Archaeoglobus fulgidus, Pyrococcus furiosus, Methanothermococcus thermolithotrophicus [Cohen-Rosenzweig 2014, Chaban 2006, Larkin 2013, Meyer 2014, Esquivel 2016, Taguchi 2016, Kohda 2018, Matsumoto 2017, Ding 2016]
- AglB protein; Archaeoglobus fulgidus [Mohanty 2020b]
- AglB-L; Archaeoglobus fulgidus [Fujinami 2015]
- aglB1; Pyrococcus horikoshii [Mohanty 2020a]
- AlgB; Haloferax volcanii [Abu-Qarn 2007]
- archaeal oligosaccharyl transferase; Methanococcus voltae [Larkin 2013]
- dolichyl-monophosphooligosaccharide-protein glycotransferase; Methanococcus voltae [Larkin 2013]
- Mv1749; Methanococcus voltae [Chaban 2006]
- MVO1749 (locus name); Methanococcus voltae [Chaban 2006, Larkin 2013]

References:
[Cohen-Rosenzweig 2014] Cohen-Rosenzweig, C.; Guan, Z.; Shaanan, B.; Eichler, J. Substrate promiscuity: AglB, the archaeal oligosaccharyltransferase, can process a variety of lipid-linked glycans (2014), Appl. Environ. Microbiol., 80, 486-496.
[Chaban 2006] Chaban, B.; Voisin, S.; Kelly, J.; Logan, S.M.; Jarrell, K.F. Identification of genes involved in the biosynthesis and attachment of Methanococcus voltae N-linked glycans: insight into N-linked glycosylation pathways in Archaea (2006), Mol. Microbiol., 61, 259-268.
[Larkin 2013] Larkin, A.; Chang, M.M.; Whitworth, G.E.; Imperiali, B. Biochemical evidence for an alternate pathway in N-linked glycoprotein biosynthesis (2013), Nat. Chem. Biol., 9, 367-373.
[Fujinami 2015] Fujinami, D.; Nyirenda, J.; Matsumoto, S.; Kohda, D. Structural elucidation of an asparagine-linked oligosaccharide from the hyperthermophilic archaeon, Archaeoglobus fulgidus (2015), Carbohydr. Res., 413, 55-62.
[Abu-Qarn 2007] Abu-Qarn, M.; Yurist-Doutsch, S.; Giordano, A.; Trauner, A.; Morris, H.R.; Hitchen, P.; Medalia, O.; Dell, A.; Eichler, J. Haloferax volcanii AglB and AglD are involved in N-glycosylation of the S-layer glycoprotein and proper assembly of the surface layer (2007), J. Mol. Biol., 374, 1224-1236.
[Meyer 2014] Meyer, B.H.; Albers, S.V. AglB, catalyzing the oligosaccharyl transferase step of the archaeal N-glycosylation process, is essential in the thermoacidophilic crenarchaeon Sulfolobus acidocaldarius (2014), MicrobiologyOpen, 3, 531-543.
[Matsumoto 2013] Matsumoto, S.; Shimada, A.; Nyirenda, J.; Igura, M.; Kawano, Y.; Kohda, D. Crystal structures of an archaeal oligosaccharyltransferase provide insights into the catalytic cycle of N-linked protein glycosylation (2013), Proc. Natl. Acad. Sci. USA, 110, 17868-17873.
[Esquivel 2016] Esquivel, R.N.; Schulze, S.; Xu, R.; Hippler, M.; Pohlschroder, M. Identification of Haloferax volcanii pilin N-glycans with diverse roles in pilus biosynthesis, adhesion, and microcolony formation (2016), J. Biol. Chem., 291, 10602-10614.
[Taguchi 2016] Taguchi, Y.; Fujinami, D.; Kohda, D. Comparative analysis of archaeal lipid-linked oligosaccharides that serve as oligosaccharide donors for Asn glycosylation (2016), J. Biol. Chem., 291, 11042-11054.
[Kohda 2018] Kohda, D. Structural basis of protein Asn-glycosylation by oligosaccharyltransferases (2018), Adv. Exp. Med. Biol., 1104, 171-199 .
[Matsumoto 2017] Matsumoto, S.; Taguchi, Y.; Shimada, A.; Igura, M.; Kohda, D. Tethering an N-glycosylation sequon-containing peptide creates a catalytically competent oligosaccharyltransferase complex (2017), Biochemistry, 56, 602-611 .
[Mohanty 2020a] Mohanty, S.; Chaudhary, B.P.; Zoetewey, D. Structural insight into the mechanism of N-linked glycosylation by oligosaccharyltransferase (2020), Biomolecules, 10, 624 .
[Mohanty 2020b] Mohanty, S.; Chaudhary, B.P.; Zoetewey, D. Structural insight into the mechanism of N-linked glycosylation by oligosaccharyltransferase (2020), Biomolecules, 10, 32316603 .
[Zaretsky 2019] Zaretsky, M.; Darnell, C.; Schmid, A.; Eichler, J. N-Glycosylation is important for Halobacterium salinarum archaellin expression, archaellum assembly and cell motility (2019), Front. Microbiol., 10, 1367 .
[Ding 2016] Ding, Y.; Vrionis, H.; Schneider, J.; Berezuk, A.; Khursigara, C.; Jarrell, K. Complementation of an aglB mutant of Methanococcus maripaludis with heterologous oligosaccharyltransferases (2016), PLoS ONE, 11, e0167611 .